Nol3 (MGI:MGI:1925938)
GO-CAM causal activity model. Organism: Mus musculus.

Annotated activities:
- Nol3 acts causally upstream of or within response to hypoxia (occurs in cardiac muscle cell) [mutant phenotype: PMID 18782777]
- Nol3 acts causally upstream of or within response to injury involved in regulation of muscle adaptation (occurs in heart) [mutant phenotype: PMID 18782777]
- Nol3 acts causally upstream of or within regulation of gene expression [mutant phenotype: PMID 18782777]
Other statements:
- Nol3 (located in mitochondrion) [direct assay: PMID 14645204]
- Nol3 (located in sarcoplasm) [direct assay: PMID 14645204]